MNXR165950: glutamine N-acyltransferase

Reaction: L-glutamine + an acyl-CoA = CoA + an N(2)-acyl-L-glutamine
Not balanced or not checked.
Compounds:
- L-glutamine (MNXM37; chebi:58359), C5H10N2O3, charge 0, SMILES NC(=O)CC[C@H]([NH3+])C(=O)[O-]
- an acyl-CoA (MNXM729257; chebi:58342), C22H31N7O17P3S*, charge -4, SMILES [*]C(=O)SCCNC(=O)CCNC(=O)[C@H](O)C(C)(C)COP(=O)([O-])OP(=O)([O-])OC[C@H]1O[C@@H](N2C=NC3=C2N=CN=C3N)[C@H](O)[C@@H]1OP(=O)([O-])[O-]
- CoA (MNXM727276; chebi:57287), C21H32N7O16P3S, charge -4, SMILES CC(C)(COP(=O)([O-])OP(=O)([O-])OC[C@H]1O[C@@H](N2C=NC3=C2N=CN=C3N)[C@H](O)[C@@H]1OP(=O)([O-])[O-])[C@@H](O)C(=O)NCCC(=O)NCCS
- an N(2)-acyl-L-glutamine (MNXM8913; chebi:87584), C6H8N2O4*, charge -1, SMILES [*]C(=O)N[C@@H](CCC(N)=O)C(=O)[O-]
EC numbers: 2.3.1.68 (glutamine N-acyltransferase)

The same reaction in each source database:
- Rhea 18469: an acyl-CoA + L-glutamine = an N(2)-acyl-L-glutamine + CoA + H(+)
